Kinetic measurements of one enzymatic reaction
Sus scrofa: galactoside 2-alpha-L-fucosyltransferase (EC 2.4.1.69), FUT2 (Q10982). Source: Enzymatic properties of the beta-galactoside alpha 1 leads to 2 fucosyltransferase from porcine submaxillary gland (PMID 7372640).
  - forward direction; tissue submaxillary gland; cofactor Mn2+; rate law Rapid equilibrium random; pH 6, 37 °C; Km(beta-D-Galactosyl-1,6-N-acetyl-beta-D-galactosamine) 0.00195 M, concentration(Mn2+) 0.02 M, concentration(GDP-L-fucose) 1e-05 M

Reaction: GDP-L-fucose + beta-D-Galactosyl-1,6-N-acetyl-beta-D-galactosamine <-> GDP + 1,6-beta-D-Galactosyl-(alpha-1,2-L-fucosyl)-N-acetyl-D-galactosamine (SABIO-RK)